Succinates
Rattus norvegicus, Comparative Toxicogenomics Database, MeSH D013386

Effects on cell and tissue processes:
- Succinates results in increased mitochondrial ATP transmembrane transport, in Insulin-Secreting Cells, Cell Line, Tumor, Mitochondria (PMID 23939247)
